Curated chemical-gene interactions, Comparative Toxicogenomics Database
Organism: Micropogonias undulatus

The compound results in decreased activity of protein:
- TRH (PMID 11460677)

Compound: Chlorodiphenyl (54% Chlorine) (MeSH D020111)
